Reaction: DIPEPTIDES (MNXM511494) = Peptides (MNXM588971)
Not balanced or not checked.
Compounds:
- DIPEPTIDES (MNXM511494; seedM:cpd26871), C4H6N2O3*2, charge 0, SMILES [*]C([NH3+])C(=O)NC([*])C(=O)[O-]
- Peptides (MNXM588971; seedM:cpd27839), *, charge 0, SMILES [*]

The same reaction in each source database:
- ModelSEED: Peptides = DIPEPTIDES

Names: DAP I; 3.4.14.1-RXN.c; cathepsin C; dipeptide arylamidase I; dipeptidyl aminopeptidase I; dipeptidyl transferase; dipeptidyl-peptidase I
EC numbers: 3.4.14.1 (dipeptidyl-peptidase I)
Source identifiers: ModelSEED rxn18050
MetaNetX MNXR174414
